Type: protein
Organism: Homo sapiens

Targets:
1. [this protein] up-regulates the activity of GNAS. PMID 22215617
2. [this protein] down-regulates Food intake (phenotype) (indirect). PMID 33094623
3. [this protein] up-regulates the activity of GNA12 by binding. PMID 31160049
4. [this protein] up-regulates the activity of GNA13 by binding. PMID 35302493
5. [this protein] up-regulates the activity of GNA14 by binding. PMID 31160049
6. [this protein] up-regulates the activity of GNA15 by binding. PMID 37742189, PMID 35302493
7. [this protein] up-regulates the activity of GNAI1 by binding. PMID 31160049
8. [this protein] up-regulates the activity of GNAI3 by binding. PMID 31160049
9. [this protein] up-regulates the activity of GNAL by binding. PMID 31160049
10. [this protein] up-regulates the activity of GNAO1 by binding. PMID 37742189
11. [this protein] up-regulates the activity of GNAQ by binding. PMID 31160049
12. [this protein] up-regulates the activity of GNAS by binding. PMID 20371771, PMID 31160049, PMID 37742189, PMID 35302493
13. [this protein] up-regulates the activity of GNAZ by binding. PMID 31160049

Regulator: MC4R
Identifier: P32245
Protein name: Melanocortin receptor 4